Pathway: L-valine biosynthesis
Organism: Shigella dysenteriae serotype 1 (strain Sd197)

Class: Amino-acid biosynthesis

Sub-pathway: L-valine from pyruvate
Step 2 of 4: Ketol-acid reductoisomerase (NADP(+)), gene ilvC (SDY_3974), UniProt Q329V3, EC 1.1.1.86
  (2R)-2,3-dihydroxy-3-methylbutanoate + NADP(+) = (2S)-2-acetolactate + NADPH + H(+) [RHEA:22068]
  (2R,3R)-2,3-dihydroxy-3-methylpentanoate + NADP(+) = (S)-2-ethyl-2-hydroxy-3-oxobutanoate + NADPH + H(+) [RHEA:13493]
  Cofactors: Mg(2+)
  Function: Involved in the biosynthesis of branched-chain amino acids (BCAA). Catalyzes an alkyl-migration followed by a ketol-acid reduction of (S)-2-acetolactate (S2AL) to yield (R)-2,3-dihydroxy-isovalerate. In the isomerase reaction, S2AL is rearranged via a Mg-dependent methyl migration to produce 3-hydroxy-3-methyl-2-ketobutyrate (HMKB). In the reductase reaction, this 2-ketoacid undergoes a metal-dependent reduction by NADPH to yield (R)-2,3-dihydroxy-isovalerate.
  Evidence for the pathway: by sequence model
Step 3 of 4: Dihydroxy-acid dehydratase, gene ilvD (SDY_3977), UniProt Q329V0, EC 4.2.1.9
  (2R)-2,3-dihydroxy-3-methylbutanoate => 3-methyl-2-oxobutanoate + H2O [RHEA:24809]
  (2R,3R)-2,3-dihydroxy-3-methylpentanoate => (S)-3-methyl-2-oxopentanoate + H2O [RHEA:27694]
  Cofactors: [2Fe-2S] cluster, Mg(2+)
  Function: Functions in the biosynthesis of branched-chain amino acids. Catalyzes the dehydration of (2R,3R)-2,3-dihydroxy-3-methylpentanoate (2,3-dihydroxy-3-methylvalerate) into 2-oxo-3-methylpentanoate (2-oxo-3-methylvalerate) and of (2R)-2,3-dihydroxy-3-methylbutanoate (2,3-dihydroxyisovalerate) into 2-oxo-3-methylbutanoate (2-oxoisovalerate), the penultimate precursor to L-isoleucine and L-valine, respectively.
  Evidence for the pathway: by sequence model
